Tetradecanoylphorbol Acetate
Phasianidae, Comparative Toxicogenomics Database, MeSH D013755

Tetradecanoylphorbol Acetate results in increased activity of protein:
- MMP9 (PMID 17332158)

Interactions in context:
- [Thiram co-treated with Tetradecanoylphorbol Acetate] results in increased activity of MMP9 protein (PMID 17332158)
